Compound: Tranexamic acid
KEGG compound C12535

[Properties]
  Formula: C8H15NO2
  Exact mass: 157.1103
  Mol weight: 157.21

[Comment]
  Same as: D01136

[Cross-references]
  CAS: 1197-18-8
  PubChem: 582925
  PDB-CCD: AMH[PDBj]
